Organism: Mus musculus

Receptors in cell-cell communication lists:
- Fgfr1 (Fibroblast growth factor receptor 1): listed by Baccin 2020, Cain 2020, CellChatDB v2, CellTalkDB, ConnectomeDB2025, Ding 2016, LIANA mouse consensus, NicheNet v1, OmniPath ligrecextra, Skelly 2018; FGF signalling; secreted signaling; inferred from the human pair; GrowthFactor; secreted ligand; curators' verdict: not expressed; PMID 4393358, 15328018, 23403721, 16597617, 8663044, 10574949, 14613973, 25772309, 28757146
- Fgfr2 (Fibroblast growth factor receptor 2): listed by Baccin 2020, Cain 2020, CellChatDB v2, CellTalkDB, ConnectomeDB2025, Ding 2016, LIANA mouse consensus, NicheNet v1, Skelly 2018, Yuzwa 2016; FGF signalling; secreted signaling; GrowthFactor; secreted ligand; curators' verdict: not expressed; PMID 4393358, 16597617, 23403721, 8576175, 8663044
- Fgfr3 (Fibroblast growth factor receptor 3): listed by Baccin 2020, Cain 2020, CellChatDB v2, CellTalkDB, ConnectomeDB2025, Ding 2016, LIANA mouse consensus, NicheNet v1, Skelly 2018, Yuzwa 2016; FGF signalling; secreted signaling; GrowthFactor; secreted ligand; curators' verdict: not expressed; PMID 4393358, 16597617, 10574949, 15231666, 8576175, 8663044
- Fgfr4 (Fibroblast growth factor receptor 4): listed by Baccin 2020, Cain 2020, CellChatDB v2, CellTalkDB, ConnectomeDB2025, LIANA mouse consensus, NicheNet v1, Skelly 2018, Yuzwa 2016; FGF signalling; secreted signaling; inferred from the human pair; GrowthFactor; secreted ligand; curators' verdict: not expressed; PMID 4393358, 16597617, 8663044
- A0A0J9YUX1: listed by OmniPath ligrecextra; stimulation; PMID 10574949, 16597617, 8576175, 25772309, 8663044, 15231666, 23331499
- A0A0R4IZY3: listed by OmniPath ligrecextra; PMID 8663044, 25772309, 16597617
- E9QK53: listed by OmniPath ligrecextra; PMID 8576175, 25772309, 8663044, 16597617
- Pik3cb (Phosphatidylinositol 4,5-bisphosphate 3-kinase catalytic subunit beta isoform): listed by NicheNet v1; predicted

Ligand: Fgf9
Protein name: Fibroblast growth factor 9